Summary of the HGF/c-Met signaling pathway
The hepatocyte growth factor/c-Met signaling pathway as a therapeutic target to inhibit angiogenesis. Weon-Kyoo You, et al. BMB Rep. ;41(12):833-839. PMC4417610, Fig. 2

Summary of the HGF/c-Met signaling pathway. HGF/c-Met signal transduction is initiated by binding of HGF to c-Met, as with other receptor tyrosine kinases. Dimerization or oligomerization of c-Met activates transphosphorylation of tyrosines (Tyr1234 and Tyr 1235) in the kinase domain followed by additional phosphorylation of other tyrosines (Tyr 1349 and Tyr 1356) in the C-terminal regulatory tail. Fully activated c-Met propagates HGF signaling in cells by recruiting and activating various adapter molecules downstream. Inhibitors of the HGF/c-Met signaling pathway, competitive inhibitors (A), tyrosine kinase inhibitors (B) or downstream inhibitors (C), target one of the molecular events of HGF/c-Met signaling activation and transduction.

Possible Homo sapiens genes, matched automatically to the figure's text: HGF, SRC, STAT3, GAB1, GRB2
